G7137-MONOMER (cpd29276) in ModelSEED biochemistry

Consumed in:
- Ni2+ + G7137-MONOMER <=> CPLX0-7618 (rxn28688)
- Co2+ + G7137-MONOMER <=> CPLX0-7619 (rxn28689)